# BCL2A1
Organism: Homo sapiens

Complexes listed under this subunit:
BCL2A1 x2 [PDB; PDB:9gis, PDB:9fky, PDB:9fl0]